Organism: Haemophilus somnus 2336
Source: RegPrecise 3
Regulator type: Transcription factor
Regulation mode: activator (repressor)
Size: 24 genes in 7 operons
Method: comparative genomics reconstruction; positions are relative to the first gene's start codon

Regulated operons:
Operon pckA
  Site: TACCACTAAATGATTA at -51 (score 4)
  pckA (HSM_0381): Phosphoenolpyruvate carboxykinase (EC 4.1.1.49)
Operon frdA-frdB-frdC-frdD
  Site: TAACAAAAAAGAGTTA at -108 (score 4)
  frdA (HSM_0782): Fumarate reductase subunit A (EC 1.3.5.4)
  frdB (HSM_0781): Fumarate reductase subunit B (EC 1.3.5.4)
  frdC (HSM_0780): Fumarate reductase subunit C (EC 1.3.5.4)
  frdD (HSM_0779): Fumarate reductase subunit D (EC 1.3.5.4)
Operon ccmA-ccmB-ccmC-ccmD-ccmE-ccmF-ccmG-ccmH-ccmH
  Site: TACAACTAAAGAGTTA at -96 (score 3.8)
  ccmA (HSM_0718): ABC transporter involved in cytochrome c biogenesis, ATPase component CcmA
  ccmB (HSM_0719): ABC transporter involved in cytochrome c biogenesis, CcmB subunit
  ccmC (HSM_0720): Cytochrome c-type biogenesis protein CcmC, putative heme lyase for CcmE
  ccmD (HSM_0721): Cytochrome c-type biogenesis protein CcmD, interacts with CcmCE
  ccmE (HSM_0722): Cytochrome c-type biogenesis protein CcmE, heme chaperone
  ccmF (HSM_0723): Cytochrome c heme lyase, subunit CcmF
  ccmG (HSM_0724): Cytochrome c-type biogenesis protein CcmG/DsbE, thiol:disulfide oxidoreductase
  ccmH (HSM_0725): Cytochrome c heme lyase, subunit CcmH
  ccmH (HSM_0726): Cytochrome c heme lyase, subunit CcmH
Operon cydA-cydB
  Sites: TTACTTTTAGTAGTAA at -219 (score 3.7); TACCGTTTTTGGGTTA at -197 (score 4.5)
  cydA (HSM_0129): Cytochrome d ubiquinol oxidase subunit I (EC 1.10.3.-)
  cydB (HSM_0130): Cytochrome d ubiquinol oxidase subunit II (EC 1.10.3.-)
Operon napD-napA-napG-napH-napB-napC
  Site: TACTCATTTTTGGTTA at -139 (score 4.5)
  napD (HSM_0492): Periplasmic nitrate reductase component NapD
  napA (HSM_0493): Periplasmic nitrate reductase precursor (EC 1.7.99.4)
  napG (HSM_0494): Periplasmic nitrate reductase, ferredoxin-type protein NapG
  napH (HSM_0495): Periplasmic nitrate reductase, polyferredoxin NapH
  napB (HSM_0496): Nitrate reductase cytochrome c550-type subunit
  napC (HSM_0497): Cytochrome c-type protein NapC
Operon eno
  Site: TACTTATTTTAGATTA at -35 (score 3.9)
  eno (HSM_1613): Enolase (EC 4.2.1.11)
Operon lctP
  Site: TAATCATTAAGAGGTA at -193 (score 4.3)
  lctP (HSM_1119): L-lactate permease

Regulon: NarP regulon
Biological process: Nitrate and nitrite respiration
Effector: Nitrite; Nitrate
Regulator family: LuxR
Regulator locus tag: HSM_1935
Regulog: NarP - Pasteurellales
